Pathway figure: Related cell process and diseases with potential disease biomarkers induced by particulate matter visualized by Pathway Studio
Paper: Predictive and Prognostic Biomarkers of Respiratory Diseases due to Particulate Matter Exposure. Hyo Jeong Kim, et al. J Cancer Prev. 2017 Mar;22(1):6-15. PMC5380184, Figure 2
Automatic matches of the figure's words to Homo sapiens gene names (unchecked): FIS1, DNM1L, CYP1A1, IFNG, OGG1, MX1, TNF, ID1, SRXN1, PDGFA, GCLM, BMP4, CSF2, CXCL8, STC2, ID2, TGFB1, SMAD6, COPD

Caption: Related cell process and diseases with potential disease biomarkers induced by particulate matter visualized by Pathway Studio. Most of all proteins known as potential biomarker have relationship with oxidative stress and inflammation. Respiratory diseases also relates to diverse biomarkers. Highlighted proteins represents entire connection with cell process (oxidative stress) and diseases (inflammation, lung cancer, asthma, and COPD). FIS1, mitochondrial fission 1; DNM1L, dynamin 1 like; OPA1, mitochondrial dynamin like GTPase; MFN2, mitofusin 2; IL, interleukin; ID1, inhibitor of DNA binding 1, HLH protein; ID2, inhibitor of DNA binding 2, HLH protein; CYP1A1, cytochrome P450 family 1 subfamily A member 1; TLR4, toll-like receptor 4; IFNG, IFN gamma; OGG1, 8-oxoguanine DNA glycosylase; PDGFA, platelet-derived growth factor subunit A; TGFB1, transforming growth factor beta induced; CSF2, colony stimulating factor 2; CXCL8, C-X-C motif chemokine ligand 8; HMOX1, heme oxygenase 1; SRXN1, sulfiredoxin 1; GCLM, glutamate-cysteine ligase modifier subunit; SLC7A11, solute carrier family 7 member 11; STC2, stanniocalcin 2; SQSTM1, sequestosome 1; COPD, chronic obstructive pulmonary disease.
